MNXR101331: 1-acylglycerol acylhydrolase (18:1(11Z))

Reaction: (9Z)-octadecenoate + glycerol = 1-monoacylglycerol (18:1(11Z)) + H2O
Not balanced or not checked.
Compounds:
- (9Z)-octadecenoate (MNXM1364393; chebi:30823), C18H33O2, charge -1, SMILES CCCCCCCC/C=C\CCCCCCCC(=O)[O-]
- glycerol (MNXM89612; chebi:17754), C3H8O3, charge 0, SMILES OCC(O)CO
- 1-monoacylglycerol (18:1(11Z)) (MNXM147359; biggM:mag18111Z)
- H2O (WATER; mnx:WATER), H2O, charge 0, SMILES [H]O[H]

The same reaction in each source database:
- BiGG MAGAH18111Z (1-acylglycerol acylhydrolase (18:1(11Z))): Glycerol + H+ + Octadecenoate (n-C18:1) = H2O H2O + 1-monoacylglycerol (18:1(11Z))
